methanogenesis from dimethylamine (MetaCyc pathway; reactions matched in BKMS-react)

1. dimethylamine + a [Co(I) dimethylamine-specific corrinoid protein] = a [methyl-Co(III) dimethylamine-specific corrinoid protein] + methylamine
   enzyme: dimethylamine-corrinoid protein Co-methyltransferase (EC 2.1.1.249)
   note: natural substrates, protein
   ids: MetaCyc RXN-8100; BRENDA BR50043
2. a [methyl-Co(III) dimethylamine-specific corrinoid protein] + coenzyme M = methyl-CoM + a [Co(I) dimethylamine-specific corrinoid protein]
   enzyme: [methyl-Co(III) methylamine-specific corrinoid protein]:coenzyme M methyltransferase (EC 2.1.1.247)
   note: natural substrates, protein
   ids: MetaCyc RXN-8101; BRENDA BS417876,BS419212
Gene names in square brackets are Swiss-Prot proteins with that EC number.